L-arginine biosynthesis in Saccharolobus solfataricus (strain ATCC 35092 / DSM 1617 / JCM 11322 / P2) (Sulfolobus solfataricus)

Class: Amino-acid biosynthesis

Member: [LysW]-aminoadipate semialdehyde/glutamate semialdehyde transaminase, gene lysJ (SSO0160), UniProt Q7SI94, EC 2.6.1.118, 2.6.1.124
  [amino-group carrier protein]-C-terminal-gamma-(L-lysyl)-L-glutamate + 2-oxoglutarate = [amino-group carrier protein]-C-terminal-N-(1-carboxy-5-oxopentan-1-yl)-L-glutamine + L-glutamate [RHEA:41952]
  [amino-group carrier protein]-C-terminal-gamma-(L-ornithyl)-L-glutamate + 2-oxoglutarate = [amino-group carrier protein]-C-terminal-gamma-(L-glutamyl-5-semialdehyde)-L-glutamate + L-glutamate [RHEA:52672]
  Cofactors: pyridoxal 5'-phosphate
  Location: Cytoplasm
  Function: Involved in both the arginine and lysine biosynthetic pathways.
  Evidence for the pathway: by sequence model
Member: [LysW]-lysine/[LysW]-ornithine hydrolase, gene lysK (SSO0162), UniProt Q980W5, EC 3.5.1.130, 3.5.1.132
  [amino-group carrier protein]-C-terminal-gamma-(L-lysyl)-L-glutamate + H2O = [amino-group carrier protein]-C-terminal-L-glutamate + L-lysine [RHEA:48684]
  [amino-group carrier protein]-C-terminal-gamma-(L-ornithyl)-L-glutamate + H2O = [amino-group carrier protein]-C-terminal-L-glutamate + L-ornithine [RHEA:52676]
  Cofactors: Zn(2+), Co(2+)
  Location: Cytoplasm
  Function: Catalyzes the release of L-lysine from [LysW]-gamma-L-lysine and the release of L-ornithine from [LysW]-L-ornithine.
  Evidence for the pathway: by sequence model
Member: Alpha-aminoadipate/glutamate carrier protein LysW, gene lysW (SSO5317), UniProt Q980W8
  Function: Carrier protein that bears the covalently bound substrates for arginine and lysine biosynthesis; bound L-glutamate is sequentially converted to L-ornithine, while bound alpha-aminoadipate (AAA) is sequentially converted to L-lysine.
Member: [LysW]-L-2-aminoadipate/[LysW]-L-glutamate phosphate reductase, gene lysY (SSO0155), UniProt Q980X1, EC 1.2.1.103, 1.2.1.106
  [amino-group carrier protein]-C-terminal-N-(1-carboxy-5-oxopentan-1-yl)-L-glutamine + phosphate + NADP(+) = [amino-group carrier protein]-C-terminal-N-(1-carboxy-5-phosphooxy-5-oxopentan-1-yl)-L-glutamine + NADPH + H(+) [RHEA:41948]
  [amino-group carrier protein]-C-terminal-gamma-(L-glutamyl-5-semialdehyde)-L-glutamate + phosphate + NADP(+) = [amino-group carrier protein]-C-terminal-gamma-(5-phospho-L-glutamyl)-L-glutamate + NADPH + H(+) [RHEA:52668]
  Location: Cytoplasm
  Function: Involved in both the arginine and lysine biosynthetic pathways.
  Evidence for the pathway: by sequence model
Member: [LysW]-aminoadipate/[LysW]-glutamate kinase, gene lysZ (SSO0156), UniProt Q980X0, EC 2.7.2.17, 2.7.2.19
  [amino-group carrier protein]-C-terminal-N-(1,4-dicarboxybutan-1-yl)-L-glutamine + ATP = [amino-group carrier protein]-C-terminal-N-(1-carboxy-5-phosphooxy-5-oxopentan-1-yl)-L-glutamine + ADP [RHEA:41944]
  [amino-group carrier protein]-C-terminal-gamma-(L-glutamyl)-L-glutamate + ATP = [amino-group carrier protein]-C-terminal-gamma-(5-phospho-L-glutamyl)-L-glutamate + ADP [RHEA:52632]
  Location: Cytoplasm
  Evidence for the pathway: by sequence model

Sub-pathway: carbamoyl phosphate from bicarbonate
Step 1 of 1: Carbamoyl phosphate synthase small chain, gene carA (SSO0640), UniProt Q59968, EC 6.3.5.5
  hydrogencarbonate + L-glutamine + 2 ATP + H2O = carbamoyl phosphate + L-glutamate + 2 ADP + phosphate + 2 H(+) [RHEA:18633]
  L-glutamine + H2O = L-glutamate + NH4(+) [RHEA:15889]
  Evidence for the pathway: by sequence model
Step 1 of 1: Carbamoyl phosphate synthase large chain, gene carB (SSO0641), UniProt Q59969, EC 6.3.4.16, 6.3.5.5
  hydrogencarbonate + L-glutamine + 2 ATP + H2O = carbamoyl phosphate + L-glutamate + 2 ADP + phosphate + 2 H(+) [RHEA:18633]
  hydrogencarbonate + NH4(+) + 2 ATP = carbamoyl phosphate + 2 ADP + phosphate + 2 H(+) [RHEA:18029]
  Cofactors: Mg(2+), Mn(2+)
  Function: Large subunit of the glutamine-dependent carbamoyl phosphate synthetase (CPSase). CPSase catalyzes the formation of carbamoyl phosphate from the ammonia moiety of glutamine, carbonate, and phosphate donated by ATP, constituting the first step of 2 biosynthetic pathways, one leading to arginine and/or urea and the other to pyrimidine nucleotides. The large subunit (synthetase) binds the substrates ammonia (free or transferred from glutamine from the small subunit), hydrogencarbonate and ATP and carries out an ATP-coupled ligase reaction, activating hydrogencarbonate by forming carboxy phosphate which reacts with ammonia to form carbamoyl phosphate.
  Evidence for the pathway: by sequence model

Sub-pathway: L-arginine from L-ornithine and carbamoyl phosphate
Step 1 of 3: Ornithine carbamoyltransferase, gene argF (SSO0871), UniProt Q97ZM1, EC 2.1.3.3
  carbamoyl phosphate + L-ornithine = L-citrulline + phosphate + H(+) [RHEA:19513]
  Location: Cytoplasm
  Function: Reversibly catalyzes the transfer of the carbamoyl group from carbamoyl phosphate (CP) to the N(epsilon) atom of ornithine (ORN) to produce L-citrulline.
Step 2 of 3: Argininosuccinate synthase, gene argG (SSO0638), UniProt Q9UX31, EC 6.3.4.5
  L-citrulline + L-aspartate + ATP = 2-(N(omega)-L-arginino)succinate + AMP + diphosphate + H(+) [RHEA:10932]
  Location: Cytoplasm
  Evidence for the pathway: by sequence model
Step 3 of 3: Argininosuccinate lyase, gene argH (SSO0639), UniProt Q9UX32, EC 4.3.2.1
  2-(N(omega)-L-arginino)succinate = fumarate + L-arginine [RHEA:24020]
  Location: Cytoplasm
  Evidence for the pathway: by sequence model
